MORN2 (MORN repeat containing 2)
Signalling relations curated in SPIKE. Organism: Homo sapiens.

Interacts with: DLG3 (Y2H) [PMID 16169070]; MPP3 (Y2H) [PMID 16169070, 17145710]